Participants:
- 2-deoxy-alpha-D-ribose 1-phosphate [2-deoxy-α-D-ribose 1-phosphate(2−)]: CHEBI:57259; formula C5H9O7P, charge -2; SMILES O=P([O-])([O-])O[C@@H]1C[C@H](O)[C@@H](CO)O1
- (2R)-3-phospho-glyceroyl phosphate [3-phosphonato-D-glyceroyl phosphate(4−)]: CHEBI:57604; formula C3H4O10P2, charge -4; SMILES O=C(OP(=O)([O-])[O-])[C@H](O)COP(=O)([O-])[O-]
- 2-deoxy-alpha-D-ribose 1,5-bisphosphate [2-deoxy-α-D-ribose 1,5-bisphosphate(4−)]: CHEBI:190126; formula C5H8O10P2, charge -4; SMILES O=P([O-])([O-])OC[C@H]1O[C@H](OP(=O)([O-])[O-])C[C@@H]1O
- (2R)-3-phosphoglycerate [3-phosphonato-D-glycerate(3−)]: CHEBI:58272; formula C3H4O7P, charge -3; SMILES O=C([O-])[C@H](O)COP(=O)([O-])[O-]
- H(+) [hydron]: CHEBI:15378; formula H, charge 1; SMILES [H+]
Reaction SMILES (left to right): O=P([O-])([O-])O[C@@H]1C[C@H](O)[C@@H](CO)O1.O=C(OP(=O)([O-])[O-])[C@H](O)COP(=O)([O-])[O-]>>O=P([O-])([O-])OC[C@H]1O[C@H](OP(=O)([O-])[O-])C[C@@H]1O.O=C([O-])[C@H](O)COP(=O)([O-])[O-].[H+]
Status: approved, chemically balanced.

Enzymes curated in Swiss-Prot (3 proteins, 3 organisms):
- Homo sapiens (Human): PGM2L1, Glucose 1,6-bisphosphate synthase (Q6PCE3; physiological direction left-to-right; experimental; PMID:17804405)
- Mus musculus (Mouse): Pgm2l1, Glucose 1,6-bisphosphate synthase (Q8CAA7; physiological direction left-to-right; by similarity)
- Pongo abelii (Sumatran orangutan) (Pongo pygmaeus abelii): PGM2L1, Glucose 1,6-bisphosphate synthase (Q5R979; physiological direction left-to-right; by similarity)

Literature: PMID:17804405

These participants make up RHEA:70903: 2-deoxy-alpha-D-ribose 1-phosphate + (2R)-3-phospho-glyceroyl phosphate = 2-deoxy-alpha-D-ribose 1,5-bisphosphate + (2R)-3-phosphoglycerate + H(+)
